# tetrahydrocannabinolic acid synthase
KEGG ortholog K20501
Symbol: THCAS
EC: 1.21.3.7

## Reactions catalysed
- Cannabigerolate + Oxygen <=> Delta9-Tetrahydrocannabinolate + Hydrogen peroxide (R12101)

## Pathways
- Biosynthesis of various plant secondary metabolites (map00999)
- Metabolic pathways (map01100)
- Biosynthesis of secondary metabolites (map01110)

## Modules
- Cannabidiol biosynthesis, malonyl-CoA => cannabidiol/dronabinol (M00894)

## Functional classification
- Enzymes > 1. Oxidoreductases > 1.21  Catalysing the reaction X-H + Y-H = X-Y > 1.21.3  With oxygen as acceptor > 1.21.3.7  tetrahydrocannabinolic acid synthase

## References
- Sirikantaramas S et al. The gene controlling marijuana psychoactivity: molecular cloning and heterologous expression of Delta1-tetrahydrocannabinolic acid synthase from Cannabis sativa L. J Biol Chem 279:39767-74 (2004) doi:10.1074/jbc.M403693200
